A KEGG ortholog group

Functional classification:
KEGG Orthology (KO) > Brite Hierarchies > Protein families: signaling and cellular processes > Transporters
Transporters > ABC transporters, prokaryotic type > Metallic cation, iron-siderophore and vitamin B12 transporters > Energy-coupling factor transporter

The ortholog described above: energy-coupling factor transport system substrate-specific component
KEGG ortholog K16927
Symbol: cbrT

Cross-references:
TC: 3.A.1.32

References:
Rodionov DA et al. A novel class of modular transporters for vitamins in prokaryotes. J Bacteriol 191:42-51 (2009) PMID:18931129
